Colesevelam Hydrochloride
Mus musculus, Comparative Toxicogenomics Database, MeSH D000069472

Colesevelam Hydrochloride results in increased expression of mRNA:
- Hmgcr, Ldlr (PMID 22120639)

Interactions in context:
- Colesevelam Hydrochloride promotes the reaction [Simvastatin results in increased expression of HMGCR mRNA] (PMID 22120639)
